# caffeine:oxygen oxidoreductase (N3-demethylating)
KEGG reaction R07939

## Equation
Caffeine + NADPH + Oxygen + H+ <=> 1,7-Dimethylxanthine + NADP+ + Formaldehyde + H2O

## Compounds
- H2O (C00001, H2O)
- NADPH (C00005, C21H30N7O17P3)
- NADP+ (C00006, C21H29N7O17P3)
- Oxygen (C00007, O2)
- Formaldehyde (C00067, CH2O)
- H+ (C00080, H)
- Caffeine (C07481, C8H10N4O2)
- 1,7-Dimethylxanthine (C13747, C7H8N4O2)

## Substrate-product pairs
- NADPH / NADP+ (RC00001)
- Caffeine / 1,7-Dimethylxanthine (RC00334)
- Formaldehyde / Caffeine (RC01797)

## Pathways
- Caffeine metabolism (map00232)
- Metabolic pathways (map01100)
- Biosynthesis of secondary metabolites (map01110)
- Microbial metabolism in diverse environments (map01120)

## Modules
- Caffeine degradation, caffeine => xanthine (M00915)

## Enzymes
- methylxanthine N3-demethylase (EC 1.14.13.179)
- unspecific monooxygenase (EC 1.14.14.1)

## Orthologs
- cytochrome P450 family 1 subfamily A2 (CYP1A2, K07409): human CYP1A2
- methylxanthine N3-demethylase (ndmB, K21723)

## Comment
- CYP1A2
